# Loeys-Dietz syndrome
KEGG disease H00800
Category: Congenital malformation

Loeys-Dietz syndrome (LDS) is an autosomal dominant disorder characterized by arterial aneurysms and dissections, pectus excavatum, craniosynostosis, cleft palate, congenital heart disease, and thin, translucent skin. LDS results from mutations in the TGF beta receptor genes. LDS has been subdivided in LDS1 and LDS2 on the basis of the presence or the absence of craniofacial involvement, respectively. LDS3 is associated with early-onset osteoarthritis and caused by mutation in the SMAD3 gene. LDS4 and LDS5 are caused by mutation in the TGFB2 and TGFB3 gene, respectively.

Genes
* (LDS1) TGFBR1 (transforming growth factor beta receptor 1)
* (LDS2) TGFBR2 (transforming growth factor beta receptor 2)
* (LDS3) SMAD3 (SMAD family member 3)
* (LDS4) TGFB2 (transforming growth factor beta 2)
* (LDS5) TGFB3 (transforming growth factor beta 3)
* (LDS6) SMAD2 (SMAD family member 2)

Pathways
* TGF-beta signaling pathway (hsa04350)

Networks
* TGFB signaling (nt06507)

Parent group
* Familial thoracic aortic aneurysm and dissection

Subgroups
* Rienhoff syndrome

Classification
* Human diseases in ICD-11 classification > 20 Developmental anomalies > Multiple developmental anomalies or syndromes > LD28  Syndromes with connective tissue involvement as a major feature
* Pathway-based classification of diseases > Signal transduction > nt06507  TGFB signaling

Comment
* LDS and Marfan syndrome [DS:H00653] are both genetic disorders of connective tissue and share many features.

Cross-references
* ICD-11: LD28.01
* MeSH: D055947
* OMIM: 609192 610168 613795 614816 615582 619656

References
* Kalra VB et al. Loeys-Dietz syndrome: cardiovascular, neuroradiological and musculoskeletal imaging findings. Pediatr Radiol 41:1495-504 (2011) doi:10.1007/s00247-011-2195-z
* Milewicz DM et al. Genetic basis of thoracic aortic aneurysms and dissections: focus on smooth muscle cell contractile dysfunction. Annu Rev Genomics Hum Genet 9:283-302 (2008) doi:10.1146/annurev.genom.8.080706.092303
* Drera B et al. Loeys-Dietz syndrome type I and type II: clinical findings and novel mutations in two Italian patients. Orphanet J Rare Dis 4:24 (2009) PMID:19883511 [LDS1_2]
* van de Laar IM et al. Mutations in SMAD3 cause a syndromic form of aortic aneurysms and dissections with early-onset osteoarthritis. Nat Genet 43:121-6 (2011) PMID:21217753 [LDS3]
* Lindsay ME et al. Loss-of-function mutations in TGFB2 cause a syndromic presentation of thoracic aortic aneurysm. Nat Genet 44:922-7 (2012) PMID:22772368 [LDS4]
* Rienhoff HY Jr et al. A mutation in TGFB3 associated with a syndrome of low muscle mass, growth retardation, distal arthrogryposis and clinical features overlapping with Marfan and Loeys-Dietz syndrome. Am J Med Genet A 161A:2040-6 (2013) PMID:23824657 [LDS5]
* Cannaerts E et al. Novel pathogenic SMAD2 variants in five families with arterial aneurysm and dissection: further delineation of the phenotype. J Med Genet 56:220-227 (2019) PMID:29967133 [LDS6]
